# Signal recognition particle
Organism: Homo sapiens
Complex Portal accession: CPX-2652

A conserved ribonucleoprotein particle, which includes in its structure a small cytoplasmic RNA (scRNA). In co-translational targeting of membrane and secretory proteins, SRP recognizes signal sequences as soon as they emerge from the ribosomal polypeptide exit tunnel and binds to the ribosome-nascent chain complex (RNC), leading to retardation of peptide elongation. The SRP-RNC complex is targeted to the endoplasmic reticulum (ER) membrane by interaction with the SRP receptor (SR, CPX-630). SRP54 recognizes the signal sequence and interacts with the SRP receptor in a GTP-dependent manner. After docking to the membrane, the RNC is transferred to the protein-conducting channel, the translocon, and protein synthesis continues. The SRP-SR complex dissociates from the ribosome and, as a result of GTP hydrolysis, SRP and SR dissociate from each other. The complex may also protect the mRNA transcripts of SRP-dependent proteins from degradation

Properties: SRP is 230–240 A in length. SRP9 acts as a clamp on the 5′'and 3' ends of 7SL RNA

Gene Ontology: GTPase activity (GO:0003924); signal recognition particle, endoplasmic reticulum targeting (GO:0005786); SRP-dependent cotranslational protein targeting to membrane, signal sequence recognition (GO:0006617)

Components:
1. SRP72 (Signal recognition particle subunit SRP72, UniProt O76094)
2. SRP19 (Signal recognition particle 19 kDa protein, UniProt P09132)
3. SRP14 (Signal recognition particle 14 kDa protein, UniProt P37108)
4. SRP9 (Signal recognition particle 9 kDa protein, UniProt P49458)
5. SRP54 (Signal recognition particle subunit SRP54, UniProt P61011)
6. SRP68 (Signal recognition particle subunit SRP68, UniProt Q9UHB9)
7. RNA URS00000478B7_9606

Disease: Autosomal dominant form of severe congenital neutropenia. [ MONDO:0008742 ]
EC: 3.6.5.-
Rhea reactions: RHEA:19669
Reactome: R-HSA-264932
PDB structures: 1MFQ, 1E8O, 4UYJ, 5AOX, 5M72, 5M73, 5WRV, 1e8s
hu.MAP: huMAP3_01217.1
Evidence: biological system reconstruction evidence based on inference from background scientific knowledge used in manual assertion (ECO:0005547)
References: PMID 34208095